A lipid-related gene of Macaca mulatta (LIPID MAPS Proteome Database).

Together, these records describe ST3GAL6, ST3 beta-galactoside alpha-2,3-sialyltransferase 6 (Macaca mulatta).